Amd2 (MGI:MGI:1333111)
Organism: Mus musculus
Type: Gene Ontology causal activity model

Annotated activities:
- Amd2 has adenosylmethionine decarboxylase activity [PMID 7890685]